Data on one enzyme class from the literature (BRENDA) (part 9 of 15)
Reaction: 2 L-arginine + 2 NADPH + 2 H+ + 2 O2 = 2 Nomega-hydroxy-L-arginine + 2 NADP+ + 2 H2O

kcat:
- 0.033 s-1 for nitric oxide (DELTAG810 mutant enzyme, in 25 mM potassium phosphate, pH 7.5, with 100 mM KCl, at 25°C); Rattus norvegicus [Li 2008]
- 0.055 s-1 for nitric oxide (DELTAG810 mutant enzyme, in the presence of 10 units/ml catalase and superoxide dismutase, in 25 mM potassium phosphate, pH 7.5, with 100 mM KCl, at 25°C); Rattus norvegicus [Li 2008]
- 0.28 s-1 for NADPH (DELTAG810 mutant enzyme, in the presence of 10 units/ml catalase and superoxide dismutase, in 25 mM potassium phosphate, pH 7.5, with 100 mM KCl, at 25°C); Rattus norvegicus [Li 2008]
- 0.32 s-1 for NADPH (DELTAG810 mutant enzyme, in 25 mM potassium phosphate, pH 7.5, with 100 mM KCl, at 25°C); Rattus norvegicus [Li 2008]
- 0.62 s-1 for mitomycin C (full-length enzyme, absence of calmodulin); Homo sapiens [Fu 2004]
- 0.65 s-1 for nitroblue tetrazolium (NADPH-diaphorase activity); Rattus norvegicus [Schmidt 1992]
- 0.8 s-1 for mitomycin C (FAD-NADPH domain); Homo sapiens [Fu 2004]
- 0.92 s-1 for nitric oxide (wild type enzyme, in 25 mM potassium phosphate, pH 7.5, with 100 mM KCl, at 25°C); Rattus norvegicus [Li 2008]
- 1.08 s-1 for L-arginine; Rattus norvegicus [Schmidt 1992]
- 1.23 s-1 for nitric oxide (wild type enzyme, in the presence of 10 units/ml catalase and superoxide dismutase, in 25 mM potassium phosphate, pH 7.5, with 100 mM KCl, at 25°C); Rattus norvegicus [Li 2008]
- 15.8 s-1 for mitomycin C (full-length enzyme, presence of calmodulin); Homo sapiens [Fu 2004]
- 2.2 s-1 for mitomycin C (FAD-FMN domain, absence of calmodulin); Homo sapiens [Fu 2004]
- 2.33 s-1 for NADPH (wild type enzyme, in the presence of 10 units/ml catalase and superoxide dismutase, in 25 mM potassium phosphate, pH 7.5, with 100 mM KCl, at 25°C); Rattus norvegicus [Li 2008]
- 2.57 s-1 for NADPH (wild type enzyme, in 25 mM potassium phosphate, pH 7.5, with 100 mM KCl, at 25°C); Rattus norvegicus [Li 2008]
- 26 s-1 for mitomycin C (FAD-FMN domain, presence of calmodulin); Homo sapiens [Fu 2004]
- 4.8 s-1 for adriamycin (FAD-FMN domain, absence of calmodulin); Homo sapiens [Fu 2004]
- 4.9 s-1 for adriamycin (FAD-NADPH domain); Homo sapiens [Fu 2004]
- 5.3 s-1 for adriamycin (full-length enzyme, absence of calmodulin); Homo sapiens [Fu 2004]
- 6.6 s-1 for menadione (full-length enzyme, absence of calmodulin); Homo sapiens [Fu 2004]
- 8 s-1 for menadione (FAD-NADPH domain); Homo sapiens [Fu 2004]
- 88 s-1 for menadione (FAD-FMN domain, presence of calmodulin); Homo sapiens [Fu 2004]
- 9.5 s-1 for menadione (FAD-FMN domain, absence of calmodulin); Homo sapiens [Fu 2004]
- 94 s-1 for adriamycin (FAD-FMN domain, presence of calmodulin); Homo sapiens [Fu 2004]
- 95 s-1 for adriamycin (full-length enzyme, presence of calmodulin); Homo sapiens [Fu 2004]
- 96 s-1 for menadione (full-length enzyme, presence of calmodulin); Homo sapiens [Fu 2004]

Specific activity:
- activity in hypertensive and healthy rats, overview; Rattus norvegicus [Calderon-Cortes 2006]
- activity in lung and liver only after induction by endotoxin; Rattus norvegicus [Knowles 1990a]
- activity in urinary tract tissues; Ovis aries [Garcia-Pascual 1996]
- assay method; Homo sapiens [Demady 2001]
- enzyme activities with different flavodoxins, overview; Bacillus subtilis [Wang 2007b]
- iNOS activities in wild-type and chimeric mice, both with induced colitis, overview; Mus musculus [Krieglstein 2007]
- low eNOS activity might involve an altered interaction with NADP(H); Bos taurus [Ilagan 2008]
- steady-state catalytic activities of dNOSr; Drosophila melanogaster [Ray 2007b]
- wild-type and mutants; Mus musculus [Richards 1996]
- 0.0000000335 µmol/min/mg (crude extract); Rattus norvegicus [Mittal 1994]
- 0.000000305 µmol/min/mg (crude extract); Rattus norvegicus [Conrad 2002]
- 0.000009 µmol/min/mg (liver mitochondria); Mus musculus [Lacza 2001]
- 0.000017 µmol/min/mg (liver); Mus musculus [Lacza 2001]
- 0.000033 µmol/min/mg (brain mitochondria); Mus musculus [Lacza 2001]
- 0.000043 µmol/min/mg (crude extract); Rattus norvegicus [Knowles 1990b]
- 0.000073 µmol/min/mg (purified enzyme, without tetrahydropterin); Mus musculus [Hevel 1992]
- 0.00035 µmol/min/mg (purified enzyme, with tetrahydropterin); Mus musculus [Hevel 1992]
- 0.00054 µmol/min/mg (brain); Mus musculus [Lacza 2001]
- 0.00074 µmol/min/mg (crude extract); Rattus norvegicus [Bush 1992]
- 0.0075 µmol/min/mg (brain homogenates); Triatoma infestans [Settembrini 2007]
- 0.0098 µmol/min/mg (purified enzyme); Rattus norvegicus [Hiki 1992]
- 0.01 µmol/min/mg (reductase activity); Sus scrofa [Klatt 1992b]
- 0.031 µmol/min/mg (purified pancreatic enzyme); Bos taurus [Nam 1998]
- 0.031 µmol/min/mg (purified recombinant enzyme, NADPH/O2-supported reduction of Ngamma-hydroxy-L-arginine, tetrahydrobiopterin-free, 25°C); Mus musculus [Rusche 1998]
- 0.0353 µmol/min/mg (pH 6.5, 47.5°C); Staphylococcus aureus [Hong 2003]
- 0.074 µmol/min/mg (purified enzyme); Homo sapiens [Schmidt 1991]
- 0.12 µmol/min/mg (NADPH-diaphorase activity); Rattus norvegicus [Schmidt 1992]
- 0.12 µmol/min/mg (purified enzyme); Rattus norvegicus [Yui 1991b]
- 0.12 µmol/min/mg (purified recombinant enzyme, H2O2-supported reduction of Ngamma-hydroxy-L-arginine, tetrahydrobiopterin-free, 25°C); Mus musculus [Rusche 1998]
- 0.142 µmol/min/mg (wild-type); Homo sapiens [Golser 2003]
- 0.143 µmol/min/mg (purified recombinant enzyme); Bos taurus [Presta 1997]
- 0.159 µmol/min/mg (mutant E298D); Homo sapiens [Golser 2003]
- 0.17 µmol/min/mg; Rattus norvegicus [Schmidt 1992]
- 0.17 µmol/min/mg (purified recombinant enzyme, NADPH/O2-supported reduction of Ngamma-hydroxy-L-arginine, with tetrahydrobiopterin, 25°C); Mus musculus [Rusche 1998]
- 0.181 µmol/min/mg (partially purified enzyme); Homo sapiens [Klatt 1992a]
- 0.19 µmol/min/mg (purified recombinant enzyme); Homo sapiens [Leber 1999]
- 0.34-0.35 µmol/min/mg; Bos taurus [Ohshima 1992]
- 0.34-0.35 µmol/min/mg (purified enzyme, recombinant, determined as NADPH-oxidase activity); Homo sapiens [Leber 1999]
- 0.41 µmol/min/mg (substrate Ngamma-hydroxy-L-arginine, purified enzyme); Bos taurus [Presta 1997]
- 0.6 µmol/min/mg (pH 7.4, 30°C); Ovis aries [Elyaderani 2012]
- 0.73 µmol/min/mg (purified enzyme); Sus scrofa [Mayer 1990]
- 0.815 µmol/min/mg (purified recombinant enzyme, H2O2-supported reduction of Ngamma-hydroxy-L-arginine, with tetrahydrobiopterin, 25°C); Mus musculus [Rusche 1998]
- 0.94-0.96 µmol/min/mg; Rattus norvegicus [Bredt 1990]
- 0.94-0.96 µmol/min/mg (purified enzyme); Rattus norvegicus [Yui 1991a]
- 1 µmol/min/mg (purified enzyme); Homo sapiens [Demady 2001]
- 1.06 µmol/min/mg (purified enzyme); Mus musculus [Stuehr 1991a]
- 1.1 µmol/min/mg (purified enzyme); Mus musculus [Baek 1993, Ghosh 1995]
- 1.62 µmol/min/mg (purified enzyme); Mus musculus [Hevel 1991]
- 1.9 µmol/min/mg (purified enzyme); Rattus norvegicus [Kosuga 1990]
- 38 µmol/min/mg (purified enzyme, inducible isoform, cytochrome c reductase activity); Homo sapiens [Gerber 1997]
- 983.7 µmol/min/mg (pH 7.0, 37°C); Nicotiana tabacum [Chandok 2003]

Function:
- residue Asn695 of the mouse iNOS locates at the hinge segment which connects the FMN-binding domain to the FAD-binding domain. The electrostatic and flexibility properties of hinge segment are critical for electron transfer from CPR to its redox partners. For mouse iNOS, N-glycosylation of Asn695 might disturb electron transfer by influencing the electrostatic and flexibility properties of the hinge segment; Mus musculus [Yan 2020]
- the large numbers of nNOS neurons and the density of innervation of the circular muscle and pyloric sphincter suggest that there is a finely graded control of motor function in the stomach by the recruitment of different numbers of inhibitory motor neurons; Rattus norvegicus [Di Natale 2022]
- malfunction (attachment of N-glycan to the Asn695 residue inhibits activity by disturbing electron transfer. N-glycosylated iNOS consumes NADPH more slowly than the unliganded enzyme. Mutating Asn695 to Gln695 yields an iNOS that exhibits greater enzyme activity compared to wild-type. NO produced by N695Q iNOS-transformed HEK293 cells is 1.32fold greater than that of N-glycosylated iNOS, the increased enzyme activity of N695Q iNOS in HEK293 cells was caused by loss of N-glycan); Mus musculus [Yan 2020]
- malfunction (inhibition of NOS function by NOS inhibitor L-NG-monomethyl arginine (L-NMMA) results in reduced formation of mineralized nodules and expression of dentin sialophosphoprotein (DSPP) and dentin matrix protein (DMP1) during dental papilla cell (DPC) differentiation); Rattus norvegicus [Yan 2021]
- malfunction (role of oxidative stress in the dysfunction of the placental endothelial nitric oxide synthase in preeclampsia (PE), multifactorial pregnancy disease, characterized by new-onset gestational hypertension with (or without) proteinuria or end-organ failure, exclusively observed in humans. PE pathophysiology can result from abnormal placentation due to a defective trophoblastic invasion and an impaired remodeling of uterine spiral arteries, leading to a poor adaptation of utero-placental circulation. This would be associated with hypoxia/ reoxygenation phenomena, oxygen gradient fluctuations, altered antioxidant capacity, oxidative stress, and reduced nitric oxide (NO) bioavailability. This results in part from the reaction of NO with the radical anion superoxide, which produces peroxynitrite ONOO-, a powerful pro-oxidant and inflammatory agent. Another mechanism is the progressive inhibition of the placental endothelial nitric oxide synthase (eNOS) by oxidative stress, which results in eNOS uncoupling via several events such as a depletion of the eNOS substrate L-arginine due to increased arginase activity, an oxidation of the eNOS cofactor tetrahydrobiopterin (BH4), or eNOS posttranslational modifications (for instance by S-glutathionylation). The uncoupling of eNOS triggers a switch of its activity from a NO-producing enzyme to a NADPH oxidase-like system generating superoxide, thereby potentiating ROS production and oxidative stress. Moreover, in PE placentas, eNOS can be posttranslationally modified by lipid peroxidation-derived aldehydes such as 4-oxononenal (ONE) a highly bioreactive agent, able to inhibit eNOS activity and NO production. Analysis of the dysfunction of placental eNOS evoked by oxidative stress and lipid peroxidation products, and the potential consequences on PE pathogenesis, detailed overview. Oxidative stress is thought to play a pivotal role in the decreased NO bioavailability in PE pathophysiology, via several mechanisms including an inhibition of eNOS (eNOS uncoupling) and subsequent defect of NO biosynthesis, or through the formation of peroxynitrite, via the reaction of NO with the radical anion superoxide. eNOS inhibition is associated with a decrease in endothelial-dependent relaxation in vitro and in vivo. Therapeutic perspectives targeting oxidative stress and NO/eNOS dysfunction); Homo sapiens [Guerby 2021]
- metabolism (activation of G protein-coupled estrogen receptor in the supraoptic and paraventricular nuclei of the hypothalamus inhibits the phosphorylation of ERK 1/2, which induces a decrease in NADPH-diaphorase expression); Rattus norvegicus [Grassi 2017]
- metabolism (synthesis of the signaling molecule nitric oxide); Rattus norvegicus [Dai 2017]
- metabolism (the enzyme plays an important role in host defense system by catalyzing the production of nitric oxide); Portunus trituberculatus [Li 2016]
- physiological function (NADPH oxidases (NOX2/NOX4) and inducible nitric oxide synthase (iNOS) derived oxidative stress play a key role in psoriasis induced kidney dysfunction. NADPH oxidase (NOX2 and NOX4) isoforms, and inducible nitric oxidase synthase (iNOS) are elevated in the renal tissue under inflammatory conditions such as acute kidney injury and chronic kidney disease. These enzymes are capable of producing reactive oxygen species (ROS) in large quantities under inflammatory conditions, which may cause oxidative damage to biological macromolecules such as lipids, proteins and nucleic acids leading to malfunction of cellular structures through dysregulation of ion pumps, and enzymatic activity); Mus musculus [Al-Harbi 2017]
- physiological function (developmental but not adult exposure to polychlorinated biphenyls significantly reduces NO synthase responses to hyperosmolality in neuroendocrine cells. Reduced NADPH diaphorase activity produced by in utero exposure persists in stimulated late adult rats concomitant with reduced osmoregulatory capacity); Rattus norvegicus [Coburn 2015]
- physiological function (during muscle pain development, a significant contralateral increase in the number of NADPH-diaphorase reactive cells is accompanied by anipsilateral increase in c-Fos expression in lamina VII. NADPH-diaphorase reactive neurons of the contralateral ventral horn may be involved through commissural connections in the maintenance of the neuronal activity associated with acute muscle inflammation. During acute myositis, plastic changes in the ventral horn may activate the processes of disinhibition due to an increase in the number of NADPH-diaphorase reactive neurons in the spinal gray matter); Felis catus [Maisky 2016]
- physiological function (eNOS selectively activates N-Ras but not K-Ras on the Golgi complex of T cells engaged with antigen-presenting cells by S-nitrosylation at Cys118); Homo sapiens [Ibiza 2008]
- physiological function (endothelial nitric oxide synthase (eNOS) is responsible for maintaining systemic blood pressure, vascular remodeling and angiogenesis); Bos taurus [Chen 2017]
- physiological function (estradiol regulates the nitrergic system in the supraoptic and paraventricular hypothalamic nuclei under acute osmotic stress conditions, but the effects specifically depend on the anatomical subregions and different estrogen receptors. The inhibition of estrogen receptor alpha enhances the effect of 1.5 M NaCl injection, inducing a further decrease in the number of NADPH-diaphorase-positive cells. The estrogen receptor beta agonist enhances and the estrogen receptor beta antagonist blocks the effect of NaCl injection on the number of NADPH-diaphorase-positive neurons in the supraoptic hypothalamic nuclei and in the medial magnocellular subdivision of the paraventricular hypothalamic nuclei); Rattus norvegicus [Grassi 2013]
- physiological function (in endothelium and placenta, NO is biosynthesized by the endothelial nitric oxide synthase (eNOS), and confers to endothelium its vasorelaxing and anti-aggregant properties. NO participates to placentation and the synthesis of the vascular endothelial growth factor (VEGF). NO plays an essential role in vascular homeostasis due to its vasodilatory effect. NO is synthesized by nitric oxide synthases (NOS), from L-arginine and molecular oxygen (O2). In short, the reaction allowing NO synthesis can be compared to two monooxygenation reactions. The first reaction consists of the oxidation of L-arginine. This reaction produces an intermediate, -OH-L-arginine, which is rapidly oxidized into L-citrulline. These two oxygenation reactions occur in parallel with a concomitant conversion of NADPH to NADP+. The electrons are supplied by NADPH, transferred to flavins (FAD and FMN) and calmodulin, then presented to heme, the catalytic center. Three NOS isoforms have been characterized, the neuronal NOS (nNOS or NOS1), the inducible NOS (iNOS or NOS2) and the endothelial NOS (eNOS or NOS3). NO released by endothelial cells in vivo causes a permanent vasodilation of the arterial tone that helps to regulate arterial pressure. During pregnancy, NO has a primary role in vasodilation and blood pressure regulation, placentation and VEGF synthesis. Oxidative stress impact on NO bioavailability, detailed overview. S-Glutathionylation can be promoted by NO, via mechanisms implicating S-nitrosoglutathione (GSNO) and thiyl radicals. S-glutathionylated proteins reversibly accumulate under oxidative stress conditions and can be rapidly reduced by reducing agents and glutaredoxins. S-glutathionylation alters the structure, folding and function of proteins, and can be considered as an adaptative and protective mechanism against the irreversible oxidation of cysteine residues during oxidative stress); Homo sapiens [Guerby 2021]
- physiological function (inducible nitric oxide synthase (iNOS) is a key inflammatory factor. It functions in both acute and chronic inflammation. Nitric oxide (NO) is a signaling mediator with many diverse and often contradictory biological activities. In mammals, NO is produced by a family of nitric oxide synthase (NOS). The NOS family includes neuronal nitric oxide synthase (nNOS, type I), inducible nitric oxide synthase (iNOS, type II), and endothelial nitric oxide synthase (eNOS, type III). All these three NOS isoforms catalyze a similar reaction. Consuming NADPH and O2, NOS oxidizes L-arginine into L-citrulline and releases NO. The reaction is an oxidation-reduction reaction, and electron transfer plays a vital role. Inducible nitric oxide synthase (iNOS) plays critical roles in the inflammatory response and host defense. The essence of nitric oxide synthase catalytic reaction is an electron transfer process, which involves a series of conformational changes, and the linker between the flavin mononucleotide-binding domain and the flavin adenine dinucleotide-binding domain plays vital roles in the conformational changes. Residue Asn695 is part of the linker. Enzyme iNOS is N-glycosylated at its Asn695 residue and N-glycosylation of Asn695 might suppress iNOS activity by disturbing electron transfer); Mus musculus [Yan 2020]
- physiological function (leptin-induced NO production in tanycytes may affect the neurogenesis occurs in the hypothalamus. The increased NADPH-d staining in both the arcuate nucleus (ARC) and paraventricular nucleus (PVN) of the leptin-treated rats suggests that both the PVN and ARC may be important centers in the hypothalamus for the leptin action, mediated at least in part by increased NO synthesis. The present observations also suggest that leptin may activate NOS thereby resulting in increased production of NO in hypothalamic tanycytes, possibly affecting the release of neurohormones and hypothalamic neurogenesis); Rattus norvegicus [Hristov 2019]
- physiological function (nitrergic neurons in the rat stomach supply the longitudinal, circular and oblique layers of the external muscle, the muscularis mucosae and arteries within the astric wall. A small number of fibres are in the mucosa. All the neurons appear to have a single axon and in most cases a type I morphology. Type I is the typical morphology of enteric motor neurons that supply the muscle of the gastrointestinal tract. Neuronal nitric oxide synthase (nNOS) neurons do not supply terminals around myenteric nerve cells, whether NADPHd histochemistry or nNOS immunohistochemistry is used to locate the terminals of nNOS neurons. Thus, nNOS appears to be exclusively in motor neurons supplying the muscle of the rat stomach. This may be different from other species. nNOS immunoreactivity identifies 4 classes of motor neurons that supply the muscle of the rat stomach, an analysis of cell body sizes does not identify separate grouping of neurons. The rat stomach harbours large numbers of nNOS neurons, all or almost all of which are motor neurons supplying the external muscle, the muscularis mucosae and intramural arteries); Rattus norvegicus [Di Natale 2022]
- physiological function (nitric oxide (NO) is a key cellular signaling mediator involved in the overall regulation of physiological homeostasis and in numerous pathological processes related to cardiovascular, nervous and immune systems. NO is formed together with L-citruline by nitric-oxide synthases (NOS) that catalyze the oxidation of L-arginine using nicotinamide adenine dinucleotide phosphate (NADPH), flavin adenine dinucleotide (FAD), flavin mononucleotide (FMN), tetrahydrobiopterin (BH4) and O2 as cofactors. The overall catalytic process is driven by reducing equivalents supplied by NADPH. NOS are composed of a reductase domain which binds NADPH and the two flavins and an oxygenase domain which binds the heme, L-arginine, BH4 and O2. These two domains are connected by the calmodulin-binding domain. The electron flow leading to the formation of NO is initiated by the binding of NADPH to the reductase domain and requires the binding of calmodulin for efficient FMN to heme electron transfer. NO is produced by three NOS isoforms, the two first are constitutive, neuronal (nNOS) and endothelial (eNOS) whereas the third one is inducible (iNOS). Efficient photoactivatable NADPH analogues targeting NOS can have important implications for generating apoptosis in tumor cells or modulating NO-dependent physiological processes); Homo sapiens [Chennoufi 2019]
- physiological function (nitric oxide (NO) is a ubiquitous gaseous cellular messenger with multiple physiological roles in the brain, such as synaptic plasticity, neurotransmission, neuronal communication, neurogenesis, learning, and memory. NO can be generated by three different isoforms of the enzyme nitric oxide synthase (NOS): neuronal NOS (nNOS), endothelial NOS (eNOS), and inducible NOS (iNOS), from L-arginine as the substrate and molecular oxygen and NADPH as cosubstrates); Rattus norvegicus [Freire 2020]
- physiological function (nitric oxide (NO) is synthesized from L-arginine by the NADPH-dependent enzyme nitric oxide synthase (NOS), and is involved in many essential biological functions including immune defense, vascular regulation, muscle relaxation, and neuromodulation, and neurotransmission); Holothuria arguinensis [Marquet 2020]
- physiological function (nitric oxide (NO) regulates the functions of multiple cells and organ tissues, including stem cell differentiation and bone formation, role of nitric oxide in odontoblastic differentiation of rat dental papilla cells, overview. NO regulates the odontoblastic differentiation of dental papilla cells (DPCs), thereby influencing dentin formation and tooth development. The NO donor S-nitroso-N-acetylpenicillamine (SNAP) promotes the viability of DPCs. Extracellular matrix mineralization and odontogenic markers expression are elevated by SNAP at low concentrations and suppressed at high concentration. Blocking the generation of cyclic guanosine monophosphate (cGMP) with 1H-(1,2,4)oxadiazolo-(4,3-a)quinoxalin-1-one (ODQ) abolishes the positive influence of SNAP on the odontoblastic differentiation of DPCs); Rattus norvegicus [Yan 2021]
- physiological function (nitric-oxide synthase (NOS) is required in mammals to generate nitric-oxide for regulating blood pressure, synaptic response, and immune defense); Rattus norvegicus [Yokom 2014]
- physiological function (si-RNA mediated knockdown of eNOS leads to a striking increase in AMP-activated protein kinase phosphorylation, homozygot eNOS knockout mice show a marked increase in AMP-activated protein kinase phosphorylation in liver and lung compared to wild type mice); Mus musculus [Jin 2009]

Enzyme: EC 1.14.13.39: nitric-oxide synthase (NADPH).

References:
[Knowles 1990a] Knowles, R.G.; Merrett, M.; Salter, M.; Moncada, S. Differential induction of brain, lung and liver nitric oxide synthase by endotoxin in the rat (1990), Biochem. J., 270, 833-836.
[Bredt 1990] Bredt, D.S.; Snyder, S.H. Isolation of nitric oxide synthetase, a calmodulin-requiring enzyme (1990), Proc. Natl. Acad. Sci. USA, 87, 682-685.
[Klatt 1992a] Klatt, P.; Heinzel, B.; Mayer, B.; Ambach, E.; Werner-Felmayer, G.; Wachter, H.; Werner, E.R. Stimulation of human nitric oxide synthase by tetrahydrobiopterin and selective binding of the cofactor (1992), FEBS Lett., 305, 160-162.
[Hevel 1992] Hevel, J.M.; Marletta, M.A. Macrophage nitric oxide synthase: relationship between enzyme-bound tetrahydrobiopterin and synthase activity (1992), Biochemistry, 31, 7160-7165.
[Schmidt 1992] Schmidt, H.H.H.W.; Smith, R.M.; Nakane, M.; Murad, F. Ca2+/calmodulin-dependent NO synthase type I: a biopteroflavoprotein with Ca2+/calmodulin-independent diaphorase and reductase activities (1992), Biochemistry, 31, 3243-3249.
[Bush 1992] Bush, P.A.; Gonzalez, N.E.; Griscavage, J.M.; Ignarro, L.J. Nitric oxide synthase from cerebellum catalyzes the formation of equimolar quantities of nitric oxide and citrulline from L-arginine (1992), Biochem. Biophys. Res. Commun., 185, 960-966.
[Klatt 1992b] Klatt, P.; Heinzel, B.; John, M.; Kastner, M.; Böhme, E.; Mayer, B. Ca2+/calmodulin-dependent cytochrome c reductase activity of brain nitric oxide synthase (1992), J. Biol. Chem., 267, 11374-11378.
[Stuehr 1991a] Stuehr, D.J.; Cho, H.J.; Kwon, N.S.; Weise, M.F.; Nathan, C.F. Purification and characterization of the cytokine-induced macrophage nitric oxide synthase: an FAD- and FMN-containing flavoprotein (1991), Proc. Natl. Acad. Sci. USA, 88, 7773-7777.
[Hiki 1992] Hiki, K.; Hattori, R.; Kawai, C.; Yui, Y. Purification of insoluble nitric oxide synthase from rat cerebellum (1992), J. Biochem., 111, 556-558.
[Ohshima 1992] Ohshima, H.; Oguchi, S.; Adachi, H.; Iida, S.; Suzuki, H.; Sugimura, T.; Esumi, H. Purification of nitric oxide synthase from bovine brain: immunological characterization and tissue distribution (1992), Biochem. Biophys. Res. Commun., 183, 238-244.
[Schmidt 1991] Schmidt, H.H.H.W.; Murad, F. Purification and characterization of a human NO synthase (1991), Biochem. Biophys. Res. Commun., 181, 1372-1377.
[Hevel 1991] Hevel, J.M.; White, K.A.; Marletta, M.A. Purification of the inducible murine macrophage nitric oxide synthase. Identification as a flavoprotein (1991), J. Biol. Chem., 266, 22789-22791.
[Yui 1991a] Yui, Y.; Hattori, R.; Kosuga, K.; Eizawa, H.;Hiki, K.; Kawai, C. Purification of nitric oxide synthase from rat macrophages (1991), J. Biol. Chem., 266, 12544-12547.
[Yui 1991b] Yui, Y.; Hattori, R.; Kosuga, K.; Eizawa, H.;Hiki, K.; Ohkawa, S.; Ohnishi, K.; Terao, S.; Kawai, C. Calmodulin-independent nitric oxide synthase from rat polymorphonuclear neutrophils (1991), J. Biol. Chem., 266, 3369-3371.
[Knowles 1990b] Knowles, R.G.; Palacios, M.; Palmer, R.M.J.; Moncada, S. Kinetic characteristics of nitric oxide synthase from rat brain (1990), Biochem. J., 269, 207-210.
[Mayer 1990] Mayer, B.; John, M.; Böhme, E. Purification of a Ca2+/calmodulin-dependent nitric oxide synthase from porcine cerebellum. Cofactor-role of tetrahydrobiopterin (1990), FEBS Lett., 277, 215-219.
[Kosuga 1990] Kosuga, K.; Yui, Y.; Hattori, R.; Eizawa, H.;Hiki, K.; Kawai, C. Stabilizing factor(s) of nitric oxide (NO) synthetase (1990), Biochem. Biophys. Res. Commun., 172, 705-708.
[Leber 1999] Leber, A.; Hemmens, B.; Klosch, B.; Goessler, W.; Raber, G.; Mayer, B.; Schmidt, K. Characterization of recombinant human endothelial nitric-oxide synthase purified from the yeast Pichia pastoris (1999), J. Biol. Chem., 274, 37658-37664.
[Rusche 1998] Rusche, K.M.; Spiering, M.M.; Marletta, M.A. Reactions catalyzed by tetrahydrobiopterin-free nitric oxide synthase (1998), Biochemistry, 37, 15503-15512.
[Baek 1993] Baek, K.J.; Thiel, B.A.; Lucas, S.; Stuehr, D.J. Macrophage nitric oxide synthase subunits. Purification, characterization, and role of prosthetic groups and substrate in regulating their association into a dimeric enzyme (1993), J. Biol. Chem., 268, 21120-21129.
[Ghosh 1995] Ghosh, D.K.; Stuehr, D.J. Macrophage NO synthase: characterization of isolated oxygenase and reductase domains reveals a head-to-head subunit interaction (1995), Biochemistry, 34, 801-807.
[Nam 1998] Nam, S.W.; Seo, D.W.; Sung, D.S.; Han, J.W.; Hong, S.Y.; Lee, H.W. Nitric oxide synthase from bovine pancreas: purification and characterization (1998), Arch. Pharm. Res., 21, 128-134.
[Mittal 1994] Mittal, C.K.; Jadhav, A.L. Calcium-dependent inhibition of constitutive nitric oxide synthase (1994), Biochem. Biophys. Res. Commun., 203, 8-15.
[Conrad 2002] Conrad, K.P.; Powers, R.W.; Davis, A.K.; Novak, J. Citrulline is not the major product using the standard NOS activity assay on renal cortical homogenates (2002), Am. J. Physiol., 282, R303-R310.
[Garcia-Pascual 1996] Garcia-Pascual, A.; Costa, G.; Labadia, A.; Persson, K.; Triguero, D. Characterization of nitric oxide synthase activity in sheep urinary tract: functional implications (1996), Br. J. Pharmacol., 118, 905-914.
[Demady 2001] Demady, D.R.; Jianmongkol, S.; Vuletich, J.L.; Bender, A.T.; Osawa, Y. Agmatine enhances the NADPH oxidase activity of neuronal NO synthase and leads to oxidative inactivation of the enzyme (2001), Mol. Pharmacol., 59, 24-29.
[Richards 1996] Richards, M.K.; Clague, M.J.; Marletta, M.A. Characterization of C415 mutants of neuronal nitric oxide synthase (1996), Biochemistry, 35, 7772-7780.
[Gerber 1997] Gerber, N.C.; Nishida, C.R.; de Montellano, P.R.O. Characterization of human liver inducible nitric oxide synthase expressed in Escherichia coli (1997), Arch. Biochem. Biophys., 343, 249-253.
[Lacza 2001] Lacza, Z.; Puskar, M.; Figueroa, J.P.; Zhang, J.; Rajapakse, N.; Busija, D.W. Mitochondrial nitric oxide synthase is constitutively active and is functionally upregulated in hypoxia (2001), Free Radic. Biol. Med., 31, 1609-1615.
[Presta 1997] Presta, A.; Liu, J.; Sessa, W.C.; Stuehr, D.J. Substrate binding and calmodulin binding to endothelial nitric oxide synthase coregulate its enzymic activity (1997), Nitric Oxide, 1, 74-87.
[Fu 2004] Fu, J.; Yamamoto, K.; Guan, Z.W.; Kimura, S.; Iyanagi, T. Human neuronal nitric oxide synthase can catalyze one-electron reduction of adriamycin: role of flavin domain (2004), Arch. Biochem. Biophys., 427, 180-187.
[Chandok 2003] Chandok, M.R.; Ytterberg, A.J.; van Wijk, K.J.; Klessig, D.F. The pathogen-inducible nitric oxide synthase (iNOS) in plants is a variant of the P protein of the glycine decarboxylase complex (2003), Cell, 113, 469-482.
[Hong 2003] Hong, I.S.; Kim, Y.K.; Choi, W.S.; Seo, D.W.; Yoon, J.W.; Han, J.W.; Lee, H.Y.; Lee, H.W. Purification and characterization of nitric oxide synthase from Staphylococcus aureus (2003), FEMS Microbiol. Lett., 222, 177-182.
[Golser 2003] Golser, R.; Gorren, A.C.; Mayer, B.; Schmidt, K. Functional characterization of Glu298Asp mutant human endothelial nitric oxide synthase purified from a yeast expression system (2003), Nitric Oxide, 8, 7-14.
[Calderon-Cortes 2006] Calderon-Cortes, E.; Clemente-Guerrero, M.; Sierra-Campos, E.; Cortes-Rojo, C.; Gaona-Zamudio, F.J.; Villalobos-Molina, R.; Saavedra-Molina, A. Functional characterization of brain mitochondrial nitric oxide synthase during hypertension and aging (2006), Amino Acids, 30, 73-80.
[Krieglstein 2007] Krieglstein, C.F.; Anthoni, C.; Cerwinka, W.H.; Stokes, K.Y.; Russell, J.; Grisham, M.B.; Granger, D.N. Role of blood- and tissue-associated inducible nitric-oxide synthase in colonic inflammation (2007), Am. J. Pathol., 170, 490-496.
[Ray 2007b] Ray, S.S.; Sengupta, R.; Tiso, M.; Haque, M.M.; Sahoo, R.; Konas, D.W.; Aulak, K.; Regulski, M.; Tully, T.; Stuehr, D.J.; Ghosh, S. Reductase domain of Drosophila melanogaster nitric-oxide synthase: redox transformations, regulation, and similarity to mammalian homologues (2007), Biochemistry, 46, 11865-11873.
[Settembrini 2007] Settembrini, B.P.; Coronel, M.F.; Nowicki, S.; Nighorn, A.J.; Villar, M.J. Distribution and characterization of nitric oxide synthase in the nervous system of Triatoma infestans (Insecta: Heteroptera) (2007), Cell Tissue Res., 328, 421-430.
[Wang 2007b] Wang, Z.; Lawson, R.J.; Buddha, M.R.; Wei, C.; Crane, B.R.; Munro, A.W.; Stuehr, D.J. Bacterial flavodoxins support nitric oxide production by Bacillus subtilis nitric-oxide synthase (2007), J. Biol. Chem., 282, 2196-2202.
[Ilagan 2008] Ilagan, R.P.; Tiso, M.; Konas, D.W.; Hemann, C.; Durra, D.; Hille, R.; Stuehr, D.J. Differences in a conformational equilibrium distinguish catalysis by the endothelial and neuronal nitric-oxide synthase flavoproteins (2008), J. Biol. Chem., 283, 19603-19615.
[Li 2008] Li, H.; Das, A.; Sibhatu, H.; Jamal, J.; Sligar, S.G.; Poulos, T.L. Exploring the electron transfer properties of neuronal nitric-oxide synthase by reversal of the FMN redox potential (2008), J. Biol. Chem., 283, 34762-34772.
[Ibiza 2008] Ibiza, S.; Perez-Rodriguez, A.; Ortega, A.; Martinez-Ruiz, A.; Barreiro, O.; Garcia-Dominguez, C.A.; Victor, V.M.; Esplugues, J.V.; Rojas, J.M.; Sanchez-Madrid, F.; Serrador, J.M. Endothelial nitric oxide synthase regulates N-Ras activation on the Golgi complex of antigen-stimulated T cells (2008), Proc. Natl. Acad. Sci. USA, 105, 10507-10512.
[Jin 2009] Jin, B.Y.; Sartoretto, J.L.; Gladyshev, V.N.; Michel, T. Endothelial nitric oxide synthase negatively regulates hydrogen peroxide-stimulated AMP-activated protein kinase in endothelial cells (2009), Proc. Natl. Acad. Sci. USA, 106, 17343-17348.
[Elyaderani 2012] Elyaderani, M.; Askar, A.; Rostami, M.; Aberomand, M.; Kheirollah, A. In vitro kinetic study of purified nitric oxide synthase from sheep kidney (2012), Biochem. Cell. Arch., 12, 169-174.
[Maisky 2016] Maisky, V.A.; Mankivska, O.P.; Maznychenko, A.V.; Vlasenko, O.V.; Dovgan, O.V.; Schomburg, E.D.; Steffens, H. NADPH-diaphorase reactivity and Fos-immunoreactivity within the ventral horn of the lumbar spinal cord of cats submitted to acute muscle inflammation (2016), Acta Histochem., 118, 659-664 .
[Grassi 2017] Grassi, D.; Lagunas, N.; Pinos, H.; Panzica, G.; Garcia-Segura, L.M.; Collado, P. NADPH-Diaphorase colocalizes with GPER and is modulated by the GPER agonist G1 in the supraoptic and paraventricular nuclei of ovariectomized female rats (2017), Neuroendocrinology, 104, 94-104 .
[Grassi 2013] Grassi, D.; Lagunas, N.; Amorin, M.; Pinos, H.; Panzica, G.C.; Garcia-Segura, L.M.; Collado, P. Estrogenic regulation of NADPH-diaphorase in the supraoptic and paraventricular nuclei under acute osmotic stress (2013), Neuroscience, 248, 127-135 .
[Coburn 2015] Coburn, C.G.; Watson-Siriboe, A.; Hou, B.; Cheetham, C.; Gillard, E.R.; Lin, L.; Leon-Olea, M.; Sanchez-Islas, E.; Mucio-Ramirez, S.; Curras-Collazo, M.C. Permanently compromised NADPH-diaphorase activity within the osmotically activated supraoptic nucleus after in utero but not adult exposure to Aroclor 1254 (2015), Neurotoxicology, 47, 37-46 .
[Li 2016] Li, M.; Wang, J.; Song, S.; Li, C. Molecular characterization of a novel nitric oxide synthase gene from Portunus trituberculatus and the roles of NO/O2(-)- generating and antioxidant systems in host immune responses to Hematodinium (2016), Fish Shellfish Immunol., 52, 263-277 .
[Al-Harbi 2017] Al-Harbi, N.O.; Nadeem, A.; Ansari, M.A.; Al-Harbi, M.M.; Alotaibi, M.R.; AlSaad, A.M.; Ahmad, S.F. Psoriasis-like inflammation leads to renal dysfunction via upregulation of NADPH oxidases and inducible nitric oxide synthase (2017), Int. Immunopharmacol., 46, 1-8 .
[Yokom 2014] Yokom, A.L.; Morishima, Y.; Lau, M.; Su, M.; Glukhova, A.; Osawa, Y.; Southworth, D.R. Architecture of the nitric-oxide synthase holoenzyme reveals large conformational changes and a calmodulin-driven release of the FMN domain (2014), J. Biol. Chem., 289, 16855-16865 .
[Dai 2017] Dai, Y.; Haque, M.M.; Stuehr, D.J. Restricting the conformational freedom of the neuronal nitric-oxide synthase flavoprotein domain reveals impact on electron transfer and catalysis (2017), J. Biol. Chem., 292, 6753-6764 .
[Chen 2017] Chen, Y.; Jiang, B.; Zhuang, Y.; Peng, H.; Chen, W. Differential effects of heat shock protein 90 and serine 1179 phosphorylation on endothelial nitric oxide synthase activity and on its cofactors (2017), PLoS ONE, 12, e0179978 .
[Yan 2020] Yan, J.; Shang, F.F.; He, A.; Hu, S.; Luo, S.; Xia, Y. N-Glycosylation at Asn695 might suppress inducible nitric oxide synthase activity by disturbing electron transfer (2020), Acta Biochim. Biophys. Sin., 52, 1360-1372 .
[Hristov 2019] Hristov, M.; Landzhov, B.; Yakimova, K. Increased NADPH-diaphorase reactivity in the hypothalamic paraventricular nucleus and tanycytes following systemic administration of leptin in rats (2019), Acta Histochem., 121, 690-694 .
[Chennoufi 2019] Chennoufi, R.; Cabrie, A.; Nguyen, N.H.; Bogliotti, N.; Simon, F.; Cinquin, B.; Tauc, P.; Boucher, J.L.; Slama-Schwok, A.; Xie, J.; Deprez, E. Light-induced formation of NO in endothelial cells by photoactivatable NADPH analogues targeting nitric-oxide synthase (2019), Biochim. Biophys. Acta, 1863, 1127-1137 .
[Di Natale 2022] Di Natale, M.R.; Hunne, B.; Liew, J.J.M.; Fothergill, L.J.; Stebbing, M.J.; Furness, J.B. Morphologies, dimensions and targets of gastric nitric oxide synthase neurons (2022), Cell Tissue Res., 388, 19-32 .
[Yan 2021] Yan, T.; Kong, Y.; Fan, W.; Kang, J.; Chen, H.; He, H.; Huang, F. Expression of nitric oxide synthases in rat odontoblasts and the role of nitric oxide in odontoblastic differentiation of rat dental papilla cells (2021), Dev. Growth Differ., 63, 354-371 .
[Freire 2020] Freire, M.A.M.; Lima, R.R.; Nascimento, P.C.; Gomes-Leal, W.; Pereira, A. Effects of methylmercury on the pattern of NADPH diaphorase expression and astrocytic activation in the rat (2020), Ecotoxicol. Environ. Saf., 201, 110799 .
[Marquet 2020] Marquet, N.; Canario, A.; Power, D. Localization and distribution of nitric oxide synthase and other neuronal markers in the podia of Holothuria arguinensis (2020), Invertebr. Biol., 139, e12298 .
[Guerby 2021] Guerby, P.; Tasta, O.; Swiader, A.; Pont, F.; Bujold, E.; Parant, O.; Vayssiere, C.; Salvayre, R.; Negre-Salvayre, A. Role of oxidative stress in the dysfunction of the placental endothelial nitric oxide synthase in preeclampsia (2021), Redox Biol., 40, 101861 .